2 reactions in ModelSEED biochemistry, ordered through shared intermediates.

1. NADPH + O2 + 4 H+ + 2-Nitrophenol => H2O + NADP + Nitrite + Catechol
  nitrophenol oxygenase, rxn00597; EC 1.14.13.31
2. 2 NADPH + O2 + 3 H+ + 2-Nitrophenol => H2O + 2 NADP + Nitrite + Catechol
  2-nitrophenol,NADPH:oxygen 2-oxidoreductase (2-hydroxylating, nitrite-forming), rxn14269; EC 1.14.13.31

The MetaCyc pathway above is 2-nitrophenol degradation.
Classes: Nitrophenol Degradation; Phenolic Compound Degradation; Nitroaromatic Compound Degradation; Aromatic Compound Degradation; Degradation/Utilization/Assimilation